Candidate Homo sapiens genes, from OCR of the figure and alias matching: IK, MYD88, TRAF6

Caption: Proposed signaling mechanism for the effects of DEAC and chemical constituents (CM and AMB) in LPS-induced neuroinflammation in BV-2 cells. Activation of toll-like receptor 4 (TLR-4) with LPS leads to activation of the NF-κB and MAPK pathways. The IKK complex phosphorylates IkBα, which leads to the degradation of IkBα and subsequent nuclear translocation of NF-κB. At the same time, the MAPK pathway (JNK and ERK1/2) regulates the transcription of inflammatory mediators through the activation of the transcription factor AP-1. Activation of NF-κB and AP-1 results in the expression of iNOS and the production of proinflammatory mediators. DEAC disrupts LPS-induced neuroinflammatory pathways, decreasing JNK and ERK1/2 signaling. DEAC and chemical constituents decrease the expression of iNOS, as well as the production of inflammatory mediators (NO and cytokines). IKK: IκB kinase complex; IκBα: kappa B inhibitor; P: phosphate; NF-κB: nuclear kappa factor B; MAPK: mitogen-activated protein kinase; ERK: extracellular signal regulatory kinase; AP-1: activator protein 1.
Paper: Antineuroinflammatory Effect of Amburana cearensis and Its Molecules Coumarin and Amburoside A by Inhibiting the MAPK Signaling Pathway in LPS-Activated BV-2 Microglial Cells. Ana Bruna de Araújo, et al. Oxid Med Cell Longev. 2022;2022:6304087. PMC9072078, F7
Pathway figure: Antineuroinflammatory Effect of Amburana cearensis and Its Molecules Coumarin and Amburoside A by Inhibiting the MAPK Signaling Pathway in LPS-Activated BV-2 Microglial Cells
